Fibronectin - c-Myc network
Network based transcription factor analysis of regenerating axolotl limbs. Deepali Jhamb, et al. BMC Bioinformatics. 2011;12:80-80. PMC3240668, Figure 6

Fibronectin - c-Myc network. This network shows that multiple signaling pathways from FN can lead to the activation of c-Myc. The pathway highlighted in pink includes proteins involved in canonical Wnt signaling (GSK3beta, beta-catenin, and Tcf(Lef)).

Candidate Homo sapiens genes, from OCR of the figure and alias matching: MMP1, VEGFA, MICE, TINAG, FSHR, ILK, KHSRP, RPL4, SHE, RPS19, CAT, RPS20, BTK, GRB2, CTNNB1, OAS2, PSMC4, RPL23, RPL31, RPL12, HRAS, GDI2, APC, ABCB10, NPC2, MSN, RPL15, ELK1, HNRNPU, MCM3, E4F1, HNRNPF, ENO1, KLF6, MNT, MTA1, FUS
